(Xyl)1(Ser)1 (cpd21605) in ModelSEED biochemistry

KEGG G00154

Formed in:
- UDP-xylose + Protein serine <=> UDP + (Xyl)1(Ser)1 (rxn39534)
Consumed in:
- UDP-galactose + (Xyl)1(Ser)1 <=> UDP + (Gal)1(Xyl)1(Ser)1 (rxn39535)